A drug

## Properties
  Formula: C17H15ClN2O
  Exact mass: 298.0873
  Mol weight: 298.76

## Efficacy
  Antidepressant

This drug is Ciclazindol (USAN/INN).
KEGG drug D03486

## Cross-references
  CAS: 37751-39-6
  PubChem: 17397622
  LigandBox: D03486
  NIKKAJI: J17.425D
